N-hydroxydihomomethionine (cpd24143) in ModelSEED biochemistry

formula C7H14NO3S, charge -1, mass 193.0; SMILES CSCCCC[C@H](NO)C(=O)[O-]; InChIKey UCJWADAPVIQJLU-LURJTMIESA-M

Synonyms: (2S)-2-(hydroxyamino)-6-(methylsulfanyl)hexanoate; N-hydroxy-L-dihomomethionine; N-hydroxy-6-(methylsulfanyl)-L-norleucinate

MetaCyc CPD-14047; ChEBI 134664

Formed in:
- NADPH + O2 + Dihomomethionine => H2O + NADP + N-hydroxydihomomethionine (rxn23319, EC 1.14.13.-)
- O2 + Dihomomethionine + Reduced flavin <=> H2O + 2 H+ + Flavin + N-hydroxydihomomethionine (rxn45486)
- O2 + Dihomomethionine + reduced [NADPH--hemoprotein reductase] <=> H2O + 2 H+ + N-hydroxydihomomethionine + oxidized [NADPH--hemoprotein reductase] (rxn49697)
Consumed in:
- NADPH + O2 + H+ + N-hydroxydihomomethionine => H2O + NADP + N,N-dihydroxydihomomethionine (rxn23320, EC 1.14.13.-)
- O2 + Reduced flavin + N-hydroxydihomomethionine <=> H2O + H+ + Flavin + N,N-dihydroxydihomomethionine (rxn41841)
- O2 + N-hydroxydihomomethionine + reduced [NADPH--hemoprotein reductase] <=> H2O + H+ + N,N-dihydroxydihomomethionine + oxidized [NADPH--hemoprotein reductase] (rxn49699)